Drug: Dipyrone (USAN)
KEGG drug D01762
Also called: Sulpyrine hydrate (JP19); Metamizole sodium salt monohydrate

Properties
- Formula: C13H16N3O4S. Na. H2O
- Exact mass: 351.0865
- Mol weight: 351.36

Efficacy
- Analgesic, Antipyretic

Class
- Anti-inflammatory
- DG01504  Nonsteroidal anti-inflammatory drug (NSAID)
- DG01947  Anti-inflammatory drug, pyrazolone

Classification
- Anatomical Therapeutic Chemical (ATC) classification > N NERVOUS SYSTEM > N02 ANALGESICS > N02B OTHER ANALGESICS AND ANTIPYRETICS > N02BB Pyrazolones > N02BB02 Metamizole sodium
- Drug groups > Anti-inflammatory > DG01504  Nonsteroidal anti-inflammatory drug (NSAID) > DG01947  Anti-inflammatory drug, pyrazolone > DG00827  Metamizole sodium
- Drug classes > Anti-inflammatory > DG01504  Nonsteroidal anti-inflammatory drug (NSAID)
- Drugs listed in the Japanese Pharmacopoeia > Chemicals

Comment
- Pyrazolone derivative
- Same as: C13229
- ATC code: N02BB02
- Chemical structure group: DG00827

Cross-references
- CAS: 5907-38-0
- PubChem: 7848825
- ChEBI: 32169
- LigandBox: D01762
- J-GLOBAL: J415.124K
